Organism: Homo sapiens
Source: HGNC, mainclass

Members (17):
- ARSA, ARSB, ARSD, ARSF, ARSG, ARSH, ARSI, ARSJ, ARSK, ARSL, GALNS, GNS, IDS, SGSH, STS, SULF1, SULF2

Category: Sulfatases